# ASCOM complex

Organism: Homo sapiens

## Subunits
Set1/Ash2 histone methyltransferase complex subunit ASH2 (ASH2L, UniProt Q9UBL3). Component of the Set1/Ash2 histone methyltransferase (HMT) complex, a complex that specifically methylates 'Lys-4' of histone H3, but not if the neighboring 'Lys-9' residue is already methylated. As part of the MLL1/MLL complex it is involved in methylation and dimethylation at 'Lys-4' of histone H3. May function as a transcriptional regulator. May play a role in hematopoiesis.
Histone-lysine N-methyltransferase MLL2 (MLL2, UniProt O14686), EC 2.1.1.43. Histone methyltransferase. Methylates 'Lys-4' of histone H3 (H3K4me). H3K4me represents a specific tag for epigenetic transcriptional activation. Acts as a coactivator for estrogen receptor by being recruited by ESR1, thereby activating transcription.
Histone-lysine N-methyltransferase MLL3 (MLL3, UniProt Q8NEZ4), EC 2.1.1.43. Histone methyltransferase. Methylates 'Lys-4' of histone H3. H3 'Lys-4' methylation represents a specific tag for epigenetic transcriptional activation. Central component of the MLL2/3 complex, a coactivator complex of nuclear receptors, involved in transcriptional coactivation. MLL3 may be a catalytic subunit of this complex. May be involved in leukemogenesis and developmental disorder.
Nuclear receptor coactivator 6 (NCOA6, UniProt Q14686). Nuclear receptor coactivator that directly binds nuclear receptors and stimulates the transcriptional activities in a hormone-dependent fashion. Coactivates expression in an agonist- and AF2-dependent manner. Involved in the coactivation of different nuclear receptors, such as for steroids (GR and ERs), retinoids (RARs and RXRs), thyroid hormone (TRs), vitamin D3 (VDR) and prostanoids (PPARs). Probably functions as a general coactivator, rather than just a nuclear receptor coactivator. May also be involved in the coactivation of the NF-kappa-B pathway. May coactivate expression via a remodeling of chromatin and its interaction with histone acetyltransferase proteins
Retinoblastoma-binding protein 5 (RBBP5, UniProt Q15291). In embryonic stem (ES) cells, plays a crucial role in the differentiation potential, particularly along the neural lineage, regulating gene induction and H3 'Lys-4' methylation at key developmental loci, including that mediated by retinoic acid (By similarity). As part of the MLL1/MLL complex, involved in mono-, di- and trimethylation at 'Lys-4' of histone H3. Histone H3 'Lys-4' methylation represents a specific tag for epigenetic transcriptional activation.
Tubulin alpha-4A chain (TUBA4A, UniProt P68366). Tubulin is the major constituent of microtubules. It binds two moles of GTP, one at an exchangeable site on the beta chain and one at a non-exchangeable site on the alpha-chain
Tubulin beta chain (TUBB, UniProt P07437). Tubulin is the major constituent of microtubules. It binds two moles of GTP, one at an exchangeable site on the beta chain and one at a non-exchangeable site on the alpha-chain